EC 2.4.1.138: mannotetraose 2-alpha-N-acetylglucosaminyltransferase (BRENDA)
Reaction: UDP-N-acetyl-D-glucosamine + (1->3)-alpha-D-mannosyl-(1->2)-alpha-D-mannosyl-(1->2)-alpha-D-mannosyl-D-mannose = UDP + (1->3)-alpha-D-mannosyl-(1->2)-(N-acetyl-alpha-D-glucosaminyl-alpha-D-mannosyl)-(1->2)-alpha-D-mannosyl-D-mannose
Class: Transferases > Glycosyltransferases > Hexosyltransferases
Synonyms: acetylglucosaminyltransferase, uridine diphosphoacetylglucosamine mannoside alpha1-2-, alpha-N-acetylglucosaminyltransferase, uridine diphosphoacetylglucosamine mannoside alpha1-2-acetylglucosaminyltransferase

Douglas, R.H.; Ballou, C.E. Purification of an alpha-N-acetylglucosaminyltransferase from the yeast Kluyveromyces lactis and a study of mutants defective in this enzyme activity (1982), Biochemistry, 21, 1561-1570.
Organisms: Kluyveromyces lactis
Protein: yeast, wild-type strains Y-58a his 4c or his 3 and mutant strains mnn1, mnn2-1 or mnn2-2
Natural substrates and products: UDP-N-acetyl-D-glucosamine + 1,3-alpha-D-mannosyl-1,2-alpha-D-mannosyl-1,2-alpha-D-mannosyl-D-mannose -> UDP + 1,3-alpha-D-mannosyl-1,2-(N-acetyl-alpha-D-glucosaminyl-alpha-D-mannosyl)-1,2-alpha-D-mannosyl-D-mannose (involved in biosynthesis of mannoprotein side-chain units)
Substrates and products: UDP-N-acetyl-alpha-D-glucosamine + 1,3-alpha-D-mannosyl-1,2-alpha-D-mannosyl-1,2-alpha-D-mannosyl-D-mannose -> UDP + 1,3-alpha-D-mannosyl-1,2-(N-acetyl-alpha-D-glucosaminyl-alpha-D-mannosyl)-1,2-alpha-D-mannosyl-D-mannose; UDP-N-acetyl-D-glucosamine + 1,3-alpha-D-mannosyl-1,2-alpha-D-mannosyl-1,2-alpha-D-mannosyl-D-mannose -> UDP + 1,3-alpha-D-mannosyl-1,2-(N-acetyl-alpha-D-glucosaminyl-alpha-D-mannosyl)-1,2-alpha-D-mannosyl-D-mannose (i.e. mannotetraose acceptor: acceptor substrates are mannoprotein, saccharides with more than 25 mannose-units, with 15 to 25 units, with 8 to 15 units, with 5 to 8 units and below 5 units, the latter being the best substrates)
Metals and ions: Mn2+ (requirement, 10 mM, inhibits at higher concentrations, Mg2+ or Ca2+ cannot replace Mn2+)
Inhibitors (-): Co2+ (strong, 1 mM, even in the presence of Mn2+, wild-type); Cu2+ (wild-type); imidazole (wild-type); Mn2+ (above 10 mM, wild-type); NaCl (weak); NaN3; phosphate (wild-type, complete inhibition at 40 mM); Tris (wild-type); Tween 80; UDP (wild-type); UDP-hexylamine (wild-type)
KM: 0.0364 mM for UDP-N-acetylglucosamine (mutant 2-2); 0.0447 mM for UDP-N-acetylglucosamine (wild-type); 11 mM for 1,3-alpha-D-mannosyl-1,2-alpha-D-mannosyl-1,2-alpha-D-mannosyl-D-mannose (solubilized enzyme); 13 mM for 1,3-alpha-D-mannosyl-1,2-alpha-D-mannosyl-1,2-alpha-D-mannosyl-D-mannose (membrane-bound enzyme)
Specific activity: activity of wild-type and mutant strains with different acceptors; 0.0056 µmol/min/mg
Localisation: endoplasmic reticulum (integral membrane protein); protoplast
Post-translational modification: glycoprotein (possesses no N-acetylglucosamine residues, enzyme does not bind to wheat germ agglutinin)
Variants: analysis of mutations in strain mnn2-2
Molecular weight: 300000 Da (gel filtration in the presence of Triton X-100, native MW may be lower)
pH optimum: pI: 4.9, in the presence of Triton X-100 and 2 M urea; 6.5
Thermal stability: 35 °C (2 h, inactivation); 45 °C (t1/2: 4 min)
Stability: Triton X-100 stabilizes solubilized enzyme
Storage: 4°C, in imidazole-glycerol buffer, 2% Triton X-100, t1/2: 80 days
Organic solvents: organic solvent extraction, unstable to
Purification: partial

Lopez-Avalos, M.D.; Uccelletti, D.; Abeijon, C.; Hirschberg, C.B. The UDPase activity of the Kluyveromyces lactis Golgi GDPase has a role in uridine nucleotide sugar transport into Golgi vesicles (2001), Glycobiology, 11, 413-422.
Organisms: Kluyveromyces lactis, Kluyveromyces lactis KL8
Natural substrates and products: UDP-N-acetyl-D-glucosamine + 1,3-alpha-D-mannosyl-1,2-alpha-D-mannosyl-1,2-alpha-D-mannosyl-D-mannose -> UDP + 1,3-alpha-D-mannosyl-1,2-(N-acetyl-alpha-D-glucosaminyl-alpha-D-mannosyl)-1,2-alpha-D-mannosyl-D-mannose (involved in biosynthesis of mannoprotein side-chain units) [Kluyveromyces lactis, Kluyveromyces lactis KL8]
Substrates and products: enzyme depends on the UDPase, which generates UDP as antiporter to transport UDP-N-acetyl-D-glucosamine into the Golgi lumen [Kluyveromyces lactis, Kluyveromyces lactis KL8]; UDP-N-acetyl-D-glucosamine + 1,3-alpha-D-mannosyl-1,2-alpha-D-mannosyl-1,2-alpha-D-mannosyl-D-mannose -> UDP + 1,3-alpha-D-mannosyl-1,2-(N-acetyl-alpha-D-glucosaminyl-alpha-D-mannosyl)-1,2-alpha-D-mannosyl-D-mannose [Kluyveromyces lactis, Kluyveromyces lactis KL8]
Inhibitors (-): UDP [Kluyveromyces lactis]
Localisation: Golgi membrane (catalytic reaction takes place in the lumen of Golgi vesicles) [Kluyveromyces lactis]
Variants: enzyme activity in KL8 null mutant, which has no remaining UDPase activity, is reduced due to lack of UDP-N-acetyl-D-glucosaminose [Kluyveromyces lactis]